MNXR123001: long-chain fatty acid omega-monooxygenase

Reaction: (9R,10S)-dihydroxyoctadecanoic acid + a reduced flavin + O2 = 9,10,18-trihydroxyoctadecanoic acid + an oxidized flavin + H2O
Not balanced or not checked.
Compounds:
- (9R,10S)-dihydroxyoctadecanoic acid (MNXM1364095; chebi:136767), C18H36O4, charge 0, SMILES CCCCCCCC[C@H](O)[C@H](O)CCCCCCCC(=O)O
- a reduced flavin (MNXM728238; chebi:62787), C12H11N4O2*, charge 0, SMILES [*]N1C2=CC(C)=C(C)C=C2NC2=C1NC(=O)NC2=O
- O2 (MNXM735438; chebi:15379), O2, charge 0, SMILES O=O
- 9,10,18-trihydroxyoctadecanoic acid (MNXM6981; chebi:133325), C18H36O5, charge 0, SMILES O=C(O)CCCCCCCC(O)C(O)CCCCCCCCO
- an oxidized flavin (MNXM729100; chebi:60531), C12H8N4O2*, charge -1, SMILES [*]N1C2=CC(C)=C(C)C=C2N=C2C(=O)[N-]C(=O)N=C21
- H2O (WATER; mnx:WATER), H2O, charge 0, SMILES [H]O[H]
EC numbers: 1.14.14.80 (long-chain fatty acid omega-monooxygenase)

The same reaction in each source database:
- MetaCyc RXN-9807: (9R,10S)-dihydroxystearate + dioxygen + a reduced [NADPH-hemoprotein reductase] => 9,10,18-trihydroxystearate + H2O + an oxidized [NADPH-hemoprotein reductase]
